Pathway: dopamine biosynthesis
Organism: Mus musculus (Mouse)

Class: Catecholamine biosynthesis

Sub-pathway: dopamine from L-tyrosine
Step 1 of 2: Tyrosine 3-monooxygenase, gene Th, UniProt P24529, EC 1.14.16.2
  (6R)-L-erythro-5,6,7,8-tetrahydrobiopterin + L-tyrosine + O2 => (4aS,6R)-4a-hydroxy-L-erythro-5,6,7,8-tetrahydrobiopterin + L-dopa [RHEA:18201]
  Cofactors: Fe(2+)
  Regulation: Inhibited in feedback fashion by the catecholamine neurotransmitters, especially by dopamine in competition with tetrahydrobiopterin. Phosphorylation of several Ser/Thr residues in the N-terminus regulates the catalytic activity. Ser-31 and Ser-40 are readily phosphorylated to activate the catalytic activity. A Cysteine modification induced by N-ethylmaleimide (NEM), inhibits tyrosine 3-monooxygenase activity through the modification of the Cys-177.
  Location: Cytoplasm, perinuclear region. Nucleus. Cell projection, axon. Cytoplasm. Cytoplasmic vesicle, secretory vesicle, synaptic vesicle
  Evidence for the pathway: by similarity
Step 2 of 2: Aromatic-L-amino-acid decarboxylase, gene Ddc, UniProt O88533, EC 4.1.1.28
  L-dopa + H(+) = dopamine + CO2 [RHEA:12272]
  5-hydroxy-L-tryptophan + H(+) = serotonin + CO2 [RHEA:18533]
  Cofactors: pyridoxal 5'-phosphate
  Function: Catalyzes the decarboxylation of L-3,4-dihydroxyphenylalanine (DOPA) to dopamine and L-5-hydroxytryptophan to serotonin.
  Evidence for the pathway: by similarity
